One subsystem of iCHOv1_DG44, a genome-scale metabolic model of Cricetulus griseus: 5 reactions and 3 genes.
The model file names no subsystems; reactions are grouped by the subsystem or pathway that their identifiers have in BiGG, VMH, KEGG or MetaCyc, so a group may be only a fragment of its pathway.

- L-Gulono-1,4-lactone + NADP+ <-> D-glucurono-6,3-lactone + H+ + NADPH in the cytosol. Glucuronolactone reductase (EC 1.1.1.20), no gene assigned.
- D-Glucuronate + H+ <-> D-glucurono-6,3-lactone + H2O in the endoplasmic reticulum. Uronolactonase, endoplasmic reticulum (EC 3.1.1.19), no gene assigned.
- Dehydroascorbate + 2 Reduced glutathione -> L-Ascorbate + Oxidized glutathione in the cytosol. Glutathione dehydrogenase (dehydroascorbate reductase) (EC 1.8.5.1), encoded by Glrx or Glrx2 or Gsto1.
- L-Ascorbate + 2 H+ + 2 Superoxide anion -> Dehydroascorbate + 2 Hydrogen peroxide in the cytosol. Ascorbic acid oxidase, no gene assigned.
- Dehydroascorbate + H+ + NADPH -> L-Ascorbate + NADP+ in the cytosol. Dehydroascorbate reductase, encoded by Glrx or Glrx2 or Gsto1.

Genes: Glrx, Glrx2, Gsto1

Subsystem: Ascorbate and aldarate metabolism